Proposed pathway forl-glutamate-mediated inhibition of NE-dependent melatonin synthesis in pinealocytes
Metabotropic Glutamate Receptors Negatively Regulate Melatonin Synthesis in Rat Pinealocytes. Hiroshi Yamada, et al. J Neurosci. 1998 Mar 15;18(6):2056-2062. PMC6792920, F4

Proposed pathway forl-glutamate-mediated inhibition of NE-dependent melatonin synthesis in pinealocytes. NE comes from a sympathetic nerve terminal through a neurocrine mechanism, whereas l-glutamate comes from neighboring pinealocytes through a paracrine-like mechanism.AC, Adenylate cyclase; PKC, C kinase; +, stimulatory; −, inhibitory.
